Pathway figure: Acetyl-11-keto-Beta-boswellic acid’s inhibition of proliferation of gastric cancer cells and induction of apoptosis
Paper: Acetyl-11-keto-β-boswellic acid inhibits proliferation and induces apoptosis of gastric cancer cells through the phosphatase and tensin homolog /Akt/ cyclooxygenase-2 signaling pathway. Meng-Xue Sun, et al. World J Gastroenterol. 2020 Oct 14;26(38):5822-5835. PMC7579763, F7

Caption: Hypothetical model of acetyl-11-keto-β-boswellic acid’s inhibition of proliferation of gastric cancer cells and induction of apoptosis. AKBA: Acetyl-11-keto-β-boswellic acid; PTEN: Phosphatase and tensin homolog; COX-2: Cyclooxygenase-2; PCNA: Proliferating cell nuclear antigen.
